Reaction: 3 Malonyl-CoA + N-Methylanthraniloyl-CoA <-> H2O + 4 Coenzyme A + 3 CO2 + 1,3-Dihydroxy-N-methyl-acridone (SABIO-RK)

Ruta graveolens: acridone synthase (EC 2.3.1.159), ACS2 (Q9FSC0). Source: Expanding the biosynthetic repertoire of plant type III polyketide synthases by altering starter molecule specificity (PMID 11959984).
  - Malonyl-CoA + N-Methylanthraniloyl-CoA => H2O + Coenzyme A + 1,3-Dihydroxy-N-methyl-acridone + CO2; recombinant; pH 7, 25 °C; kcat 0.01133 s^-1, concentration(Malonyl-CoA) 0.0005 M, concentration(N-Methylanthraniloyl-CoA) 5e-07 to 0.00018 M, Km(N-Methylanthraniloyl-CoA) 2.94e-05 M, kcat/Km(N-Methylanthraniloyl-CoA) 386 M^-1 s^-1